Organisms with evidence: Hordeum vulgare, Oryza sativa, Solanum lycopersicum
Source: MetaCyc

Reaction steps:
1. 3 S-adenosyl-L-methionine => 3 H+ + L-nicotianamine + 3 S-methyl-5'-thioadenosine (EC 2.5.1.43)
   enzyme: nicotianamine synthase [Hordeum vulgare], encoded by NAS1 (Q9ZQV9)
   enzyme: nicotianamine synthase [Oryza sativa], encoded by NAS1 (OsI_010937), NAS3 (OsI_026451), NAS2 (OsI_010938)
   enzyme: nicotianamine synthase [Solanum lycopersicum], encoded by chln (Q9XGI7)

Genes (4): NAS1, NAS3, chln, NAS2

This is the pathway L-nicotianamine biosynthesis

Identifier: PWY-5957
Synonyms: NA biosynthesis
Pathway class: Other Amino Acid Biosynthesis; Secondary Metabolite Biosynthesis
Expected taxonomic range: Viridiplantae
